Organism: Homo sapiens
Source: HGNC, mainclass

Members (3):
- MGST1, MGST2, MGST3

Category: Microsomal glutathione S-transferases